Regulon: FMN regulon
Species: Lactobacillus acidophilus NCFM
Database: RegPrecise 3
Biological process: Riboflavin biosynthesis
Effector: Flavin mononucleotide
Regulator family: RF00050
Regulog: FMN - Lactobacillaceae
Regulator type: RNA regulatory element
Size: 1 genes in 1 operons
Method: comparative genomics reconstruction; positions are relative to the first gene's start codon

Regulated operons:
Operon ribU
  Element: GTTGTCTTCAGGGCA... at -192 (score 86.7)
  ribU (LBA0965): Substrate-specific component RibU of riboflavin ECF transporter
